Organism: Staphylococcus aureus (strain bovine RF122 / ET3-1)

Sub-pathway: CoA from (R)-pantothenate
Step 1 of 5: Type II pantothenate kinase, gene coaW (SAB2014), UniProt Q2YUM3, EC 2.7.1.33
  (R)-pantothenate + ATP = (R)-4'-phosphopantothenate + ADP + H(+) [RHEA:16373]
  Location: Cytoplasm
  Evidence for the pathway: by sequence model
Step 4 of 5: Phosphopantetheine adenylyltransferase, gene coaD (SAB0989), UniProt Q2YXA0, EC 2.7.7.3
  (R)-4'-phosphopantetheine + ATP + H(+) = 3'-dephospho-CoA + diphosphate [RHEA:19801]
  Cofactors: Mg(2+)
  Location: Cytoplasm
  Evidence for the pathway: by sequence model
Step 5 of 5: Dephospho-CoA kinase, gene coaE (SAB1547c), UniProt Q2YTA2, EC 2.7.1.24
  3'-dephospho-CoA + ATP = ADP + CoA + H(+) [RHEA:18245]
  Location: Cytoplasm
  Evidence for the pathway: by sequence model

Pathway: coenzyme A biosynthesis (cofactor biosynthesis) in Staphylococcus aureus (strain bovine RF122 / ET3-1).
